Annexin A11 (gene ANXA11, UniProt P27214, BMDBP02702)

Organism: Bos taurus
Type: enzyme
General function: Secondary metabolites biosynthesis, transport and catabolism
Specific function: Binds specifically to calcyclin in a calcium-dependent manner. Required for midbody formation and completion of the terminal phase of cytokinesis.

Associated metabolites
Calcium